# Glycine regulon

Organism: Bacillus pumilus SAFR-032
Source: RegPrecise 3
Regulator type: RNA regulatory element
Size: 4 genes in 2 operons
Method: comparative genomics reconstruction; positions are relative to the first gene's start codon

Regulated operons:
Operon ydgF
  Element: AGGAGCAGCTTCTGG... at -243 (score 51.9)
  ydgF (BPUM_3652): D-serine/D-alanine/glycine transporter
Operon gcvT-gcvP1-gcvP2
  Element: GATGATGGTATGGGG... at -312 (score 62.4); ACTCTGGAGAGTGTT... at -201 (score 35.2)
  gcvT (BPUM_2189): Aminomethyltransferase (glycine cleavage system T protein) (EC 2.1.2.10)
  gcvP1 (BPUM_2188): Glycine dehydrogenase [decarboxylating] (glycine cleavage system P1 protein) (EC 1.4.4.2)
  gcvP2 (BPUM_2187): Glycine dehydrogenase [decarboxylating] (glycine cleavage system P2 protein) (EC 1.4.4.2)

Biological process: Glycine metabolism
Effector: Glycine
Regulator family: RF00504
Regulog: Glycine - Bacillales
